Carbohydrate metabolism in Thermotoga maritima (strain ATCC 43589 / DSM 3109 / JCM 10099 / NBRC 100826 / MSB8)

Class: Carbohydrate metabolism

Member: D-mannonate oxidoreductase, gene uxuB (TM_0068), UniProt Q9WXS3, EC 1.1.1.57
  D-mannonate + NAD(+) = keto-D-fructuronate + NADH + H(+) [RHEA:15729] PMID:22925190
  Evidence for the pathway: curator inference
